glycolithocholic acid
Homo sapiens, Comparative Toxicogenomics Database, MeSH C027746

Interactions in context:
- CYP3A4 protein results in increased hydroxylation of glycolithocholic acid (PMID 36473578)
- [CYP3A4 protein results in increased hydroxylation of glycolithocholic acid] which results in increased abundance of glycohyodeoxycholic acid (PMID 36473578)
- SLCO1B1 protein binds to and results in increased transport of glycolithocholic acid analog (PMID 29933103)
- SULT2A1 protein results in increased sulfation of glycolithocholic acid (PMID 36473578)

Effects on cell and tissue processes:
- [deoxynivalenol affects bile acid and bile salt transport] which results in decreased transport of glycolithocholic acid, in Caco-2 Cells (PMID 35224661)
- [Ethanol affects bile acid metabolic process] which results in decreased abundance of glycolithocholic acid, in Hepatocytes, Cell Line, Tumor (PMID 35149083)
- [sodium arsenite affects lipid metabolic process] which results in increased abundance of glycolithocholic acid, in Hep G2 Cells (PMID 38734222)
